Pathway: tetrahydrofolate interconversion
Organism: Shewanella sp. (strain W3-18-1)

Class: One-carbon metabolism

Member: Formate--tetrahydrofolate ligase, gene fhs (Sputw3181_0627), UniProt A1RFN3, EC 6.3.4.3
  (6S)-5,6,7,8-tetrahydrofolate + formate + ATP = (6R)-10-formyltetrahydrofolate + ADP + phosphate [RHEA:20221]
  Evidence for the pathway: by sequence model
Member: Bifunctional protein FolD, gene folD (Sputw3181_2613), UniProt A1RL91, EC 1.5.1.5, 3.5.4.9
  (6R)-5,10-methylene-5,6,7,8-tetrahydrofolate + NADP(+) = (6R)-5,10-methenyltetrahydrofolate + NADPH [RHEA:22812]
  (6R)-5,10-methenyltetrahydrofolate + H2O = (6R)-10-formyltetrahydrofolate + H(+) [RHEA:23700]
  Function: Catalyzes the oxidation of 5,10-methylenetetrahydrofolate to 5,10-methenyltetrahydrofolate and then the hydrolysis of 5,10-methenyltetrahydrofolate to 10-formyltetrahydrofolate.
  Evidence for the pathway: by sequence model
Member: Serine hydroxymethyltransferase, gene glyA (Sputw3181_1232), UniProt A1RHD0, EC 2.1.2.1
  (6R)-5,10-methylene-5,6,7,8-tetrahydrofolate + glycine + H2O = (6S)-5,6,7,8-tetrahydrofolate + L-serine [RHEA:15481]
  Cofactors: pyridoxal 5'-phosphate
  Location: Cytoplasm
  Evidence for the pathway: by sequence model
